Pathway figure: The Nrf2-Keap1-HO-1 pathway
Paper: The Nrf2/HO-1 Axis as Targets for Flavanones: Neuroprotection by Pinocembrin, Naringenin, and Eriodictyol. Solomon Habtemariam. Oxid Med Cell Longev. 2019;2019:4724920. PMC6878820, F2
Candidate Homo sapiens genes, from OCR of the figure and alias matching: KEAP1, MAF

Caption: The Nrf2-Keap1-HO-1 pathway. The transcription factor, Nrf2, is sequestered in the cytoplasm by the cysteine- (Cis-) rich Kelch-like ECH-associated protein 1 (Keap1). The binding of Nrf2 with Keap1 is also the basis for its degradation through the ubiquitin- (Ub-) based proteosomal pathway. Under OS or induction by ROS and drugs, the Keap1 response through Cis could lead to the release and stabilization of Nrf2 []. The phosphorylation of Nrf2 also leads to its release and translocation into the nucleus. Nrf2 as a conjugate with the Maf proteins binds to the antioxidant response element (ARE) to induce the transcription of target genes including HO-1. The degradation of heme to an antioxidant bilirubin via the biliverdin intermediate is also shown. Other products of the system induce carbon monoxide (CO) and Fe2+ which further induce ferritin production.
